Organism: Bacillus pumilus (strain SAFR-032)

Member: Thymidylate synthase, gene thyA (BPUM_1916), UniProt A8FEB9, EC 2.1.1.45
  dUMP + (6R)-5,10-methylene-5,6,7,8-tetrahydrofolate = 7,8-dihydrofolate + dTMP [RHEA:12104]
  Location: Cytoplasm
  Evidence for the pathway: by sequence model

Pathway: dTTP biosynthesis (pyrimidine metabolism) in Bacillus pumilus (strain SAFR-032).
